Curated chemical-gene interactions, Comparative Toxicogenomics Database
Organism: organism not stated

The compound results in decreased activity of protein:
- ABCC1, ABCC2 (PMID 11455017)

Interactions in context:
- the compound binds to and results in decreased activity of ABCC1 protein (PMID 21728338)
- the compound promotes the reaction [ABCC2 protein results in increased uptake of Phlorhizin] (PMID 14570756)
- the compound binds to and results in decreased activity of CYSLTR1 protein (PMID 18037915)
- [the compound co-treated with SLC5A1 protein] results in increased uptake of Genistein (PMID 14570756)
- the compound promotes the reaction [SLC5A1 protein results in increased uptake of Phlorhizin] (PMID 14570756)

Compound: verlukast (MeSH C059141)
